SNR41 (SGD:S000007305)
GO-CAM causal activity model. Organism: Saccharomyces cerevisiae S288C.

Annotated activities:
- SNR41 acts in rRNA methylation [match to sequence model: PMID 10024243]
- SNR41 has rRNA 2'-O-ribose methylation guide activity [sequence similarity: PMID 8674114]
Other statements:
- SNR41 (located in nucleolus) [curator inference: PMID 10024243]
- SNR41 (part of box C/D methylation guide snoRNP complex) [curator inference: PMID 10024243]